cortisol + NAD(+) = cortisone + NADH + H(+)
Rhea reaction RHEA:50208

Left side:
- cortisol: CHEBI:17650; formula C21H30O5, charge 0; SMILES C[C@]12CCC(=O)C=C1CC[C@@H]1[C@@H]2[C@@H](O)C[C@@]2(C)[C@H]1CC[C@]2(O)C(=O)CO
- NAD(+) [NAD(1−)]: CHEBI:57540; formula C21H26N7O14P2, charge -1; SMILES NC(=O)c1ccc[n+]([C@@H]2O[C@H](COP(=O)([O-])OP(=O)([O-])OC[C@H]3O[C@@H](n4cnc5c(N)ncnc54)[C@H](O)[C@@H]3O)[C@@H](O)[C@H]2O)c1
Right side:
- cortisone: CHEBI:16962; formula C21H28O5, charge 0; SMILES C[C@]12CCC(=O)C=C1CC[C@@H]1[C@@H]2C(=O)C[C@@]2(C)[C@H]1CC[C@]2(O)C(=O)CO
- NADH [NADH(2−)]: CHEBI:57945; formula C21H27N7O14P2, charge -2; SMILES NC(=O)C1=CN([C@@H]2O[C@H](COP(=O)([O-])OP(=O)([O-])OC[C@H]3O[C@@H](n4cnc5c(N)ncnc54)[C@H](O)[C@@H]3O)[C@@H](O)[C@H]2O)C=CC1
- H(+) [hydron]: CHEBI:15378; formula H, charge 1; SMILES [H+]
Reaction SMILES (left to right): [H][C@@]12CC[C@](O)(C(=O)CO)[C@@]1(C)C[C@H](O)[C@@]1([H])[C@@]2([H])CCC2=CC(=O)CC[C@@]21C.NC(=O)C1=CC=C[N+]([C@@H]2O[C@H](COP(=O)([O-])OP(=O)([O-])OC[C@H]3O[C@@H](N4C=NC5=C4N=CN=C5N)[C@H](O)[C@@H]3O)[C@@H](O)[C@H]2O)=C1>>[H][C@@]12CC[C@](O)(C(=O)CO)[C@@]1(C)CC(=O)[C@@]1([H])[C@@]2([H])CCC2=CC(=O)CC[C@@]21C.NC(=O)C1=CN([C@@H]2O[C@H](COP(=O)([O-])OP(=O)([O-])OC[C@H]3O[C@@H](N4C=NC5=C4N=CN=C5N)[C@H](O)[C@@H]3O)[C@@H](O)[C@H]2O)C=CC1.[H+]
Status: approved, chemically balanced.
Gene Ontology function: GO:0070523 11-beta-hydroxysteroid dehydrogenase (NAD+) activity
Cross-references: KEGG R02834
Specific form of: an 11beta-hydroxysteroid + NAD(+) = an 11-oxosteroid + NADH + H(+) (RHEA:53116)

Enzymes curated in Swiss-Prot (5 proteins, 5 organisms):
- Bos taurus (Bovine): HSD11B2, 11-beta-hydroxysteroid dehydrogenase type 2 (O77667; physiological direction left-to-right; experimental; PMID:10822012, PMID:17470521, PMID:26519454)
- Danio rerio (Zebrafish) (Brachydanio rerio): hsd11b2, 11-beta-hydroxysteroid dehydrogenase type 2 (F1QLP1; physiological direction left-to-right; experimental; PMID:22796344, PMID:23042946, PMID:33387577)
- Homo sapiens (Human): HSD11B2, 11-beta-hydroxysteroid dehydrogenase type 2 (P80365; physiological direction left-to-right; experimental; PMID:12788846, PMID:17314322, PMID:22796344, PMID:27927697, PMID:30902677, PMID:33387577, PMID:7859916, PMID:8538347)
- Ovis aries (Sheep): HSD11B2, 11-beta-hydroxysteroid dehydrogenase type 2 (P50168; physiological direction left-to-right; experimental; PMID:7929304)
- Oryctolagus cuniculus (Rabbit): HSD11B2, 11-beta-hydroxysteroid dehydrogenase type 2 (P51976; physiological direction left-to-right; by similarity)

Literature: PMID:17314322, PMID:23685396, PMID:7859916, PMID:22796344, PMID:27927697, PMID:33387577, PMID:12788846, PMID:30902677
